Organism: Streptococcus ratti

Sub-pathway: carbamoyl phosphate from L-arginine
Step 2 of 2: Ornithine carbamoyltransferase, catabolic, gene arcB, UniProt Q6TK73, EC 2.1.3.3
  carbamoyl phosphate + L-ornithine = L-citrulline + phosphate + H(+) [RHEA:19513]
  Location: Cytoplasm
  Evidence for the pathway: by sequence model

Pathway: L-arginine degradation via ADI pathway (amino-acid degradation) in Streptococcus ratti.
